Alb (MGI:MGI:87991)
Organism: Mus musculus
Type: Gene Ontology causal activity model

Other statements:
- Alb (located in cytoplasm (part of endodermal cell; part of foregut diverticulum endoderm)) [direct assay: PMID 15576401]
- Alb (located in cytoplasm) [direct assay: PMID 8607965]
- Alb (located in extracellular region (part of mammary gland milk)) [direct assay: PMID 16106354]
- Alb (located in extracellular region) [direct assay: PMID 4646766]
- Alb (located in extracellular region) [direct assay: PMID 7798939]